MNXR187764: cis,cis-delta15,27-3-oxo-C46:2-[acyl-carrier protein] synthase

Reaction: O-[S-(13Z,25Z-tetratetracontadienoylpantetheine)-4'-phosphoryl]-L-serine residue (MNXM11020) + Malonyl-acyl-carrierprotein- (MNXM731940) = O-[S-3-oxo-(15Z,27Z-hexatetracontadienoylpantetheine)-4'-phosphoryl]-L-serine residue (MNXM11025) + CO2 (MNXM13) + ACP (MNXM740696)
Not balanced or not checked.
Compounds:
- O-[S-(13Z,25Z-tetratetracontadienoylpantetheine)-4'-phosphoryl]-L-serine residue (MNXM11020; chebi:87898), C58H107N3O9PS*2, charge -1, SMILES [*]N[C@@H](COP(=O)([O-])OCC(C)(C)[C@@H](O)C(=O)NCCC(=O)NCCSC(=O)CCCCCCCCCCC/C=C\CCCCCCCCCC/C=C\CCCCCCCCCCCCCCCCCC)C([*])=O
- Malonyl-acyl-carrierprotein- (MNXM731940; seedM:cpd11492)
- O-[S-3-oxo-(15Z,27Z-hexatetracontadienoylpantetheine)-4'-phosphoryl]-L-serine residue (MNXM11025; chebi:87899), C60H109N3O10PS*2, charge -1, SMILES [*]N[C@@H](COP(=O)([O-])OCC(C)(C)[C@@H](O)C(=O)NCCC(=O)NCCSC(=O)CC(=O)CCCCCCCCCCC/C=C\CCCCCCCCCC/C=C\CCCCCCCCCCCCCCCCCC)C([*])=O
- CO2 (MNXM13; chebi:16526), CO2, charge 0, SMILES O=C=O
- ACP (MNXM740696; seedM:cpd11493)

The same reaction in each source database:
- ModelSEED rxn48020 (cis,cis-delta15,27-3-oxo-C46:2-[acyl-carrier protein] synthase): Malonyl-acyl-carrierprotein- + a cis,cis-delta13,25-C44:2-[acp] = CO2 + ACP + a cis,cis-delta15,27-3-oxo-C46:2-[acp]
